Citrulline and DRIP‐1 Protein (ArgE Homologue) in Drought Tolerance of Wild Watermelon
Citrulline and DRIP‐1 Protein (ArgE Homologue) in Drought Tolerance of Wild Watermelon. AKIHO YOKOTA, et al. Ann Bot. 2002 Jun 15;89(7):825-832. PMC4233801

Fig. 4. Pathway for citrulline and arginine synthesis from glutamate. The names of enzymes functioning in the metabolic steps from 1 to 12 are as follows: 1, N‐acetylglutamate synthase; 2, N‐acetylglutamate kinase; 3, N‐acetylglutamate phosphate reductase; 4, N‐acetylornithine aminotransferase; 5, N‐acetylornithine deacetylase (DRIP‐1 may function for this step); 6, glutamate N‐acetyltransferase; 7, ornithine transcarbamylase; 8, arginosuccinate synthase; 9, arginine synthase; 10, arginase; 11, glutaminase and glutamate dehydrogenase; and 12, carbamoyl phosphate synthetase.
